MNXR171888: reaction in the MetaNetX namespace

Reaction: GDP + H(+) + methyl 8-{[N-acetyl-alpha-neuraminosyl-(2->3)-beta-D-galactosyl-(1->4)-[alpha-L-fucosyl-(1->3)]-N-acetyl-beta-D-glucosaminyl]oxy}nonanoate = GDP-beta-L-fucose + methyl 8-{[N-acetyl-alpha-neuraminosyl-(2->3)-beta-D-galactosyl-(1->4)-N-acetyl-beta-D-glucosaminyl]oxy}nonanoate
Mass and charge balanced.

The same reaction in each source database:
- Rhea 62840: methyl 8-{[N-acetyl-alpha-neuraminosyl-(2->3)-beta-D-galactosyl-(1->4)-N-acetyl-beta-D-glucosaminyl]oxy}nonanoate + GDP-beta-L-fucose = methyl 8-{[N-acetyl-alpha-neuraminosyl-(2->3)-beta-D-galactosyl-(1->4)-[alpha-L-fucosyl-(1->3)]-N-acetyl-beta-D-glucosaminyl]oxy}nonanoate + GDP + H(+)
